ABT-737
Homo sapiens, Comparative Toxicogenomics Database, MeSH C501332

ABT-737 results in increased activity of protein:
- CASP3, CASP7 (PMID 20038611)
- CASP9 (PMID 30461186)

ABT-737 results in increased cleavage of protein:
- CASP8, CASP9 (PMID 20104024)
- CASP3 (PMID 19773376)

ABT-737 results in decreased expression of protein:
- MKI67 (PMID 19773376)
- NANOG (PMID 23918355)

ABT-737 affects the folding of protein:
- BAX (PMID 17097560)

ABT-737 results in increased expression of protein alternative form:
- BCL2L1 (PMID 21256112)

Interactions in context:
- AKT1 protein modified form inhibits the reaction [Wortmannin inhibits the reaction [[[ABT-737 co-treated with Benzo(a)pyrene] co-treated with [sodium arsenite results in increased abundance of Arsenic]] results in decreased cleavage of CASP3 protein]] (PMID 32802178)
- AKT1 protein modified form inhibits the reaction [Wortmannin inhibits the reaction [[[ABT-737 co-treated with Benzo(a)pyrene] co-treated with [sodium arsenite results in increased abundance of Arsenic]] results in decreased cleavage of PARP1 protein]] (PMID 32802178)
- BAG3 mutant form inhibits the reaction [MCL1 protein results in decreased susceptibility to ABT-737] (PMID 23341456)
- BAG3 protein results in decreased susceptibility to ABT-737 (PMID 23341456)
- [BAG3 protein results in increased stability of MCL1 protein] which results in decreased susceptibility to ABT-737 (PMID 23341456)
- [ABT-737 co-treated with Etoposide] affects the folding of and results in increased activity of BAX protein (PMID 21880625)
- [ABT-737 co-treated with hydroquinone] results in increased expression of BAX protein (PMID 28843007)
- ABT-737 inhibits the reaction [BAX protein binds to BCL2 protein] (PMID 17097560)
- [ABT-737 inhibits the reaction [BCL2L11 protein binds to BCL2 protein]] promotes the reaction [BCL2L11 protein results in increased activity of BAX protein] (PMID 17200714)
- [2-(2-amino-3-methoxyphenyl)-4H-1-benzopyran-4-one results in decreased phosphorylation of BCL2 protein] which results in increased susceptibility to ABT-737 (PMID 17097560)
- ABT-737 inhibits the reaction [BCL2L11 protein binds to BCL2 protein] (PMID 17097560, 17200714)
- ABT-737 inhibits the reaction [Silicon Dioxide promotes the reaction [BCL2 protein binds to BECN1 protein]] (PMID 32061152)
- [ABT-737 results in decreased activity of BCL2 protein] which results in increased susceptibility to fosbretabulin (PMID 24321340)
- [BCL2L11 protein binds to BCL2 protein] which affects the susceptibility to ABT-737 (PMID 17200714)
- BCL2 protein inhibits the reaction [ABT-737 promotes the reaction [Celecoxib results in increased cleavage of CASP3 protein]] (PMID 20104024)
- BCL2 protein inhibits the reaction [Celecoxib promotes the reaction [ABT-737 results in increased cleavage of CASP3 protein]] (PMID 20104024)
- BCL2 protein modified form results in decreased susceptibility to ABT-737 (PMID 17097560)
- ABT-737 affects the reaction [Betaxolol affects the expression of BCL2L1 protein] (PMID 38325520)
- ABT-737 inhibits the reaction [Cholecalciferol promotes the reaction [BECN1 protein binds to BCL2L1 protein]] (PMID 18628207)
- [MCL1 protein results in decreased activity of BCL2L11 protein] which results in decreased susceptibility to ABT-737 (PMID 23341456)
- [ABT-737 co-treated with Celecoxib] results in increased cleavage of BID protein (PMID 20104024)
- ABT-737 inhibits the reaction [[MET protein affects the susceptibility to HGF protein] affects the reaction [BRAF protein mutant form results in increased susceptibility to Vemurafenib]] (PMID 27689874)
- 3-methyladenine promotes the reaction [ABT-737 promotes the reaction [Celecoxib results in increased cleavage of CASP3 protein]] (PMID 20104024)
- 3-methyladenine promotes the reaction [ABT-737 results in increased cleavage of CASP3 protein] (PMID 20104024)
- 3-methyladenine promotes the reaction [Celecoxib promotes the reaction [ABT-737 results in increased cleavage of CASP3 protein]] (PMID 20104024)
- [[ABT-737 co-treated with Benzo(a)pyrene] co-treated with [sodium arsenite results in increased abundance of Arsenic]] results in decreased cleavage of CASP3 protein (PMID 32802178)
- [ABT-737 co-treated with Celecoxib] results in increased activity of CASP3 protein (PMID 20104024)
- ABT-737 inhibits the reaction [Betaxolol results in decreased cleavage of CASP3 protein] (PMID 38325520)
- ABT-737 promotes the reaction [Celecoxib results in increased cleavage of CASP3 protein] (PMID 20104024)
- ABT-737 promotes the reaction [Wortmannin promotes the reaction [Celecoxib results in increased cleavage of CASP3 protein]] (PMID 20104024)
- benzyloxycarbonyl-isoleucyl-glutamyl-threonyl-aspartic acid fluoromethyl ketone inhibits the reaction [3-methyladenine promotes the reaction [ABT-737 promotes the reaction [Celecoxib results in increased cleavage of CASP3 protein]]] (PMID 20104024)
- benzyloxycarbonyl-isoleucyl-glutamyl-threonyl-aspartic acid fluoromethyl ketone inhibits the reaction [3-methyladenine promotes the reaction [Celecoxib promotes the reaction [ABT-737 results in increased cleavage of CASP3 protein]]] (PMID 20104024)
- benzyloxycarbonyl-isoleucyl-glutamyl-threonyl-aspartic acid fluoromethyl ketone inhibits the reaction [ABT-737 promotes the reaction [Celecoxib results in increased cleavage of CASP3 protein]] (PMID 20104024)
- benzyloxycarbonyl-isoleucyl-glutamyl-threonyl-aspartic acid fluoromethyl ketone inhibits the reaction [Celecoxib promotes the reaction [ABT-737 results in increased cleavage of CASP3 protein]] (PMID 20104024)
- Celecoxib promotes the reaction [ABT-737 results in increased cleavage of CASP3 protein] (PMID 20104024)
- MAP1LC3B mutant form promotes the reaction [[Celecoxib co-treated with ABT-737] results in increased cleavage of CASP3 protein] (PMID 20104024)
- MCL1 protein affects the reaction [[[ABT-737 co-treated with Benzo(a)pyrene] co-treated with [sodium arsenite results in increased abundance of Arsenic]] results in decreased cleavage of CASP3 protein] (PMID 32802178)
- MCL1 protein inhibits the reaction [Sirolimus inhibits the reaction [[[ABT-737 co-treated with Benzo(a)pyrene] co-treated with [sodium arsenite results in increased abundance of Arsenic]] results in decreased cleavage of CASP3 protein]] (PMID 32802178)
- MCL1 protein inhibits the reaction [Wortmannin inhibits the reaction [[[ABT-737 co-treated with Benzo(a)pyrene] co-treated with [sodium arsenite results in increased abundance of Arsenic]] results in decreased cleavage of CASP3 protein]] (PMID 32802178)
- MCL1 protein promotes the reaction [[[ABT-737 co-treated with Benzo(a)pyrene] co-treated with [sodium arsenite results in increased abundance of Arsenic]] results in decreased cleavage of CASP3 protein] (PMID 32802178)
- PIK3C3 mutant form promotes the reaction [[Celecoxib co-treated with ABT-737] results in increased cleavage of CASP3 protein] (PMID 20104024)
- [Quercetin results in increased susceptibility to ABT-737] which results in increased activity of CASP3 protein (PMID 23353698)
- Sirolimus inhibits the reaction [[[ABT-737 co-treated with Benzo(a)pyrene] co-treated with [sodium arsenite results in increased abundance of Arsenic]] results in decreased cleavage of CASP3 protein] (PMID 32802178)
- USP7 protein affects the reaction [[[ABT-737 co-treated with Benzo(a)pyrene] co-treated with [sodium arsenite results in increased abundance of Arsenic]] results in decreased cleavage of CASP3 protein] (PMID 32802178)
- Wortmannin inhibits the reaction [[[ABT-737 co-treated with Benzo(a)pyrene] co-treated with [sodium arsenite results in increased abundance of Arsenic]] results in decreased cleavage of CASP3 protein] (PMID 32802178)
- 3-methyladenine promotes the reaction [ABT-737 promotes the reaction [Celecoxib results in increased cleavage of CASP8 protein]] (PMID 20104024)
- 3-methyladenine promotes the reaction [ABT-737 results in increased cleavage of CASP8 protein] (PMID 20104024)
- 3-methyladenine promotes the reaction [Celecoxib promotes the reaction [ABT-737 results in increased cleavage of CASP8 protein]] (PMID 20104024)
- [ABT-737 co-treated with Celecoxib] results in increased activity of CASP8 protein (PMID 20104024)
- ABT-737 promotes the reaction [Celecoxib results in increased cleavage of CASP8 protein] (PMID 20104024)
- ABT-737 promotes the reaction [Wortmannin promotes the reaction [Celecoxib results in increased cleavage of CASP8 protein]] (PMID 20104024)
- benzyloxycarbonyl-isoleucyl-glutamyl-threonyl-aspartic acid fluoromethyl ketone inhibits the reaction [3-methyladenine promotes the reaction [ABT-737 promotes the reaction [Celecoxib results in increased cleavage of CASP8 protein]]] (PMID 20104024)
- benzyloxycarbonyl-isoleucyl-glutamyl-threonyl-aspartic acid fluoromethyl ketone inhibits the reaction [3-methyladenine promotes the reaction [Celecoxib promotes the reaction [ABT-737 results in increased cleavage of CASP8 protein]]] (PMID 20104024)
- benzyloxycarbonyl-isoleucyl-glutamyl-threonyl-aspartic acid fluoromethyl ketone inhibits the reaction [ABT-737 promotes the reaction [Celecoxib results in increased cleavage of CASP8 protein]] (PMID 20104024)
- benzyloxycarbonyl-isoleucyl-glutamyl-threonyl-aspartic acid fluoromethyl ketone inhibits the reaction [Celecoxib promotes the reaction [ABT-737 results in increased cleavage of CASP8 protein]] (PMID 20104024)
- Celecoxib promotes the reaction [ABT-737 results in increased cleavage of CASP8 protein] (PMID 20104024)
- MAP1LC3B mutant form promotes the reaction [[Celecoxib co-treated with ABT-737] results in increased cleavage of CASP8 protein] (PMID 20104024)
- PIK3C3 mutant form promotes the reaction [[Celecoxib co-treated with ABT-737] results in increased cleavage of CASP8 protein] (PMID 20104024)
- 3-methyladenine promotes the reaction [ABT-737 promotes the reaction [Celecoxib results in increased cleavage of CASP9 protein]] (PMID 20104024)
- 3-methyladenine promotes the reaction [ABT-737 results in increased cleavage of CASP9 protein] (PMID 20104024)
- 3-methyladenine promotes the reaction [Celecoxib promotes the reaction [ABT-737 results in increased cleavage of CASP9 protein]] (PMID 20104024)
- [ABT-737 co-treated with Celecoxib] results in increased activity of CASP9 protein (PMID 20104024)
- ABT-737 promotes the reaction [Celecoxib results in increased cleavage of CASP9 protein] (PMID 20104024)
- ABT-737 promotes the reaction [Wortmannin promotes the reaction [Celecoxib results in increased cleavage of CASP9 protein]] (PMID 20104024)
- benzyloxycarbonyl-isoleucyl-glutamyl-threonyl-aspartic acid fluoromethyl ketone inhibits the reaction [3-methyladenine promotes the reaction [ABT-737 promotes the reaction [Celecoxib results in increased cleavage of CASP9 protein]]] (PMID 20104024)
- benzyloxycarbonyl-isoleucyl-glutamyl-threonyl-aspartic acid fluoromethyl ketone inhibits the reaction [3-methyladenine promotes the reaction [Celecoxib promotes the reaction [ABT-737 results in increased cleavage of CASP9 protein]]] (PMID 20104024)
- benzyloxycarbonyl-isoleucyl-glutamyl-threonyl-aspartic acid fluoromethyl ketone inhibits the reaction [ABT-737 promotes the reaction [Celecoxib results in increased cleavage of CASP9 protein]] (PMID 20104024)
- benzyloxycarbonyl-isoleucyl-glutamyl-threonyl-aspartic acid fluoromethyl ketone inhibits the reaction [Celecoxib promotes the reaction [ABT-737 results in increased cleavage of CASP9 protein]] (PMID 20104024)
- Celecoxib promotes the reaction [ABT-737 results in increased cleavage of CASP9 protein] (PMID 20104024)
- MAP1LC3B mutant form promotes the reaction [[Celecoxib co-treated with ABT-737] results in increased cleavage of CASP9 protein] (PMID 20104024)
- PIK3C3 mutant form promotes the reaction [[Celecoxib co-treated with ABT-737] results in increased cleavage of CASP9 protein] (PMID 20104024)
- [Quercetin results in increased susceptibility to ABT-737] which results in increased activity of CASP9 protein (PMID 23353698)
- [ABT-737 co-treated with hydroquinone] results in increased expression of H2AX protein (PMID 28843007)
- [Cycloheximide co-treated with MCL1] results in increased susceptibility to ABT-737 (PMID 21880625)
- MCL1 protein affects the reaction [[[ABT-737 co-treated with Benzo(a)pyrene] co-treated with [sodium arsenite results in increased abundance of Arsenic]] results in decreased cleavage of PARP1 protein] (PMID 32802178)
- MCL1 protein inhibits the reaction [Sirolimus inhibits the reaction [[[ABT-737 co-treated with Benzo(a)pyrene] co-treated with [sodium arsenite results in increased abundance of Arsenic]] results in decreased cleavage of PARP1 protein]] (PMID 32802178)
- MCL1 protein inhibits the reaction [Wortmannin inhibits the reaction [[[ABT-737 co-treated with Benzo(a)pyrene] co-treated with [sodium arsenite results in increased abundance of Arsenic]] results in decreased cleavage of PARP1 protein]] (PMID 32802178)
- MCL1 protein promotes the reaction [[[ABT-737 co-treated with Benzo(a)pyrene] co-treated with [sodium arsenite results in increased abundance of Arsenic]] results in decreased cleavage of PARP1 protein] (PMID 32802178)
- MCL1 protein results in decreased susceptibility to ABT-737 (PMID 17097560, 17688235, 23341456)
- [ABT-737 co-treated with Sirolimus] results in decreased expression of MKI67 protein (PMID 19773376)
- [[ABT-737 co-treated with Benzo(a)pyrene] co-treated with [sodium arsenite results in increased abundance of Arsenic]] results in decreased cleavage of PARP1 protein (PMID 32802178)
- [ABT-737 co-treated with hydroquinone] results in increased cleavage of PARP1 protein (PMID 28843007)
- ABT-737 inhibits the reaction [hydroquinone affects the localization of PARP1 protein] (PMID 28843007)
- Sirolimus inhibits the reaction [[[ABT-737 co-treated with Benzo(a)pyrene] co-treated with [sodium arsenite results in increased abundance of Arsenic]] results in decreased cleavage of PARP1 protein] (PMID 32802178)
- USP7 protein affects the reaction [[[ABT-737 co-treated with Benzo(a)pyrene] co-treated with [sodium arsenite results in increased abundance of Arsenic]] results in decreased cleavage of PARP1 protein] (PMID 32802178)
- Wortmannin inhibits the reaction [[[ABT-737 co-treated with Benzo(a)pyrene] co-treated with [sodium arsenite results in increased abundance of Arsenic]] results in decreased cleavage of PARP1 protein] (PMID 32802178)
- PMAIP1 protein results in increased susceptibility to ABT-737 (PMID 17688235)
- ABT-737 promotes the reaction [RASSF1 results in increased susceptibility to Cisplatin] (PMID 21880625)
- ABT-737 promotes the reaction [RASSF1 results in increased susceptibility to Etoposide] (PMID 21880625)
- ABT-737 promotes the reaction [Silicon Dioxide results in decreased expression of SQSTM1 protein] (PMID 32061152)
- [Celecoxib co-treated with ABT-737] results in decreased expression of SQSTM1 protein (PMID 20104024)
- [ABT-737 co-treated with hydroquinone] results in increased expression of TRP53 protein (PMID 28843007)

Effects on cell and tissue processes:
- 3-methyladenine promotes the reaction [ABT-737 promotes the reaction [Celecoxib results in increased apoptotic process]], in HT29 Cells (PMID 20104024)
- [[ABT-737 co-treated with Benzo(a)pyrene] co-treated with [sodium arsenite results in increased abundance of Arsenic]] results in decreased apoptotic process, in Bronchi, Cell Line, Transformed (PMID 32802178)
- [ABT-737 co-treated with Carbonyl Cyanide m-Chlorophenyl Hydrazone co-treated with PRKN protein] results in increased apoptotic process, in HeLa Cells (PMID 28673964)
- ABT-737 inhibits the reaction [BCL2 protein inhibits the reaction [[Sorafenib co-treated with PRKN protein] results in increased apoptotic process]], in HeLa Cells (PMID 28673964)
- ABT-737 inhibits the reaction [Cholecalciferol results in decreased apoptotic process], in HL-60 Cells (PMID 18628207)
- ABT-737 promotes the reaction [[BRAF protein mutant form results in increased susceptibility to Vemurafenib] which results in increased apoptotic process], in Skin, Cell Line, Tumor (PMID 27689874)
- ABT-737 promotes the reaction [Celecoxib results in increased apoptotic process], in HT29 Cells (PMID 20104024)
- ABT-737 promotes the reaction [Celecoxib results in increased apoptotic process], in HCT116 Cells (PMID 20104024)
- ABT-737 promotes the reaction [hydroquinone results in increased apoptotic process], in Lymphocytes, Cell Line (PMID 28843007)
- ABT-737 promotes the reaction [(+)-JQ1 compound results in increased apoptotic process], in Lymphocytes, Cell Line, Tumor (PMID 26254443)
- ABT-737 results in increased apoptotic process, in Lymphoid Tissue, Cell Line, Tumor (PMID 19366808)
- ABT-737 results in increased apoptotic process, in Lung, Cell Line, Tumor (PMID 19773376)
- ABT-737 results in increased apoptotic process, in Bone and Bones, Cell Line, Tumor (PMID 26416351)
- ABT-737 results in increased apoptotic process, in Embryonic Stem Cells (PMID 23918355)
- [ABT-737 results in increased apoptotic process] which results in increased cleavage of CASP3 protein, in Embryonic Stem Cells (PMID 23918355)
- [Benzo(a)pyrene co-treated with ABT-737] results in increased apoptotic process, in Bronchi, Cell Line, Transformed (PMID 32802178)
- benzyloxycarbonyl-isoleucyl-glutamyl-threonyl-aspartic acid fluoromethyl ketone inhibits the reaction [3-methyladenine promotes the reaction [ABT-737 promotes the reaction [Celecoxib results in increased apoptotic process]]], in HT29 Cells (PMID 20104024)
- benzyloxycarbonyl-valyl-alanyl-aspartic acid analog inhibits the reaction [Doxorubicin promotes the reaction [ABT-737 results in increased apoptotic process]], in Bone and Bones, Cell Line, Tumor (PMID 26416351)
- Doxorubicin promotes the reaction [ABT-737 results in increased apoptotic process], in Bone and Bones, Cell Line, Tumor (PMID 26416351)
- PIK3C3 mutant form promotes the reaction [ABT-737 promotes the reaction [Celecoxib results in increased apoptotic process]], in HCT116 Cells (PMID 20104024)
- PIK3C3 mutant form promotes the reaction [Celecoxib promotes the reaction [ABT-737 results in increased apoptotic process]], in HCT116 Cells (PMID 20104024)
- [Quercetin results in increased susceptibility to ABT-737] which results in increased apoptotic process, in B-Lymphocytes, Tumor Cells, Cultured (PMID 23353698)
- [Quercetin results in increased susceptibility to ABT-737] which results in increased apoptotic process, in Blood, Cell Line, Tumor (PMID 23353698)
- [Quercetin results in increased susceptibility to ABT-737] which results in increased apoptotic process, in Jurkat Cells (PMID 23353698)
- [Quercetin results in increased susceptibility to ABT-737] which results in increased apoptotic process, in U937 Cells (PMID 23353698)
- [Quercetin results in increased susceptibility to ABT-737] which results in increased apoptotic process, in K562 Cells (PMID 23353698)
- [Quercetin results in increased susceptibility to ABT-737] which results in increased apoptotic process, in HL-60 Cells (PMID 23353698)
- [[sodium arsenite results in increased abundance of Arsenic] which co-treated with ABT-737] results in increased apoptotic process, in Bronchi, Cell Line, Transformed (PMID 32802178)
- Sorafenib promotes the reaction [ABT-737 results in increased apoptotic process], in Lymphoid Tissue, Cell Line, Tumor (PMID 19366808)
- USP7 protein affects the reaction [[[ABT-737 co-treated with Benzo(a)pyrene] co-treated with [sodium arsenite results in increased abundance of Arsenic]] results in decreased apoptotic process], in Bronchi, Cell Line, Transformed (PMID 32802178)
- ABT-737 promotes the reaction [Celecoxib results in increased autophagy], in Colon, Cell Line, Tumor (PMID 20104024)
- ABT-737 promotes the reaction [Celecoxib results in increased autophagy], in HT29 Cells (PMID 20104024)
- ABT-737 results in increased autophagy, in Colon, Cell Line, Tumor (PMID 20104024)
- ABT-737 results in increased autophagy, in HT29 Cells (PMID 20104024)
- Celecoxib promotes the reaction [ABT-737 results in increased autophagy], in Colon, Cell Line, Tumor (PMID 20104024)
- Celecoxib promotes the reaction [ABT-737 results in increased autophagy], in HT29 Cells (PMID 20104024)
- ABT-737 promotes the reaction [Doxorubicin results in increased cell death], in Bone and Bones, Cell Line, Tumor (PMID 26416351)
- ABT-737 results in increased cell death, in Astrocytes, Cell Line, Tumor (PMID 20587533)
- ABT-737 results in increased cell death, in Leukocytes, Cell Line, Tumor (PMID 20038611)
- ABT-737 results in increased cell death, in Leukocytes, Tumor Cells, Cultured (PMID 20038611)
- ABT-737 results in increased cell death, in Bone and Bones, Cell Line, Tumor (PMID 26416351)
- ABT-737 results in increased cell death, in Blood, Cell Line, Tumor (PMID 25373508)
- ABT-737 results in increased cell death, in Blood, Tumor Cells, Cultured (PMID 25373508)
- ABT-737 results in increased cell death, in Embryonic Stem Cells (PMID 23918355)
- ABT-737 results in increased cell death, in Pluripotent Stem Cells (PMID 23918355)
- ABT-737 results in increased cell death, in Aorta, Myocytes, Smooth Muscle (PMID 23918355)
- [ABT-737 results in increased susceptibility to Etoposide] which results in increased cell death, in Lymphocytes, Tumor Cells, Cultured (PMID 20038611)
- [ABT-737 results in increased susceptibility to nutlin 3] which results in increased cell death, in Lymphocytes, Tumor Cells, Cultured (PMID 20038611)
- [ABT-737 results in increased susceptibility to Topotecan] which results in increased cell death, in Lymphocytes, Tumor Cells, Cultured (PMID 20038611)
- [ABT-737 results in increased susceptibility to Vincristine] which results in increased cell death, in Lymphocytes, Tumor Cells, Cultured (PMID 20038611)
- Doxorubicin promotes the reaction [ABT-737 results in increased cell death], in Bone and Bones, Cell Line, Tumor (PMID 26416351)
- ABT-737 promotes the reaction [Celecoxib results in decreased cell population proliferation], in Colon, Cell Line, Tumor (PMID 20104024)
- ABT-737 results in decreased cell population proliferation, in Bronchi, Cell Line, Transformed (PMID 32802178)
- BAX mutant form inhibits the reaction [ABT-737 promotes the reaction [Celecoxib results in decreased cell population proliferation]], in HCT116 Cells (PMID 20104024)
- BCL2 protein inhibits the reaction [ABT-737 promotes the reaction [Celecoxib results in decreased cell population proliferation]], in Colon, Cell Line, Tumor (PMID 20104024)
- MCL1 protein affects the reaction [[[sodium arsenite results in increased abundance of Arsenic] which co-treated with Benzo(a)pyrene] inhibits the reaction [ABT-737 results in decreased cell population proliferation]], in Bronchi, Cell Line, Transformed (PMID 32802178)
- [[sodium arsenite results in increased abundance of Arsenic] which co-treated with Benzo(a)pyrene] inhibits the reaction [ABT-737 results in decreased cell population proliferation], in Bronchi, Cell Line, Transformed (PMID 32802178)
- [Sorafenib co-treated with ABT-737] results in decreased cell population proliferation, in Myeloid Cells, Cell Line, Tumor (PMID 18200035)
- [ABT-737 results in decreased activity of BCL2 protein] which affects negative regulation of autophagy, in Stomach, Cell Line, Tumor (PMID 24321340)
- ABT-737 results in increased phosphatidylserine exposure on blood platelet, in Blood Platelets (PMID 30461186)
- [ABT-737 results in decreased activity of BCL2 protein] promotes the reaction [fosbretabulin affects positive regulation of apoptotic process], in Stomach, Cell Line, Tumor (PMID 24321340)
- ABT-737 inhibits the reaction [hydroquinone affects regulation of mitochondrial membrane potential], in Lymphocytes, Cell Line, Mitochondria (PMID 28843007)
